iSF_1195: Glycerophospholipid Metabolism (part 1 of 2)
Organism: Shigella flexneri 2a str. 301
224 reactions and 22 genes.

1. Acyl-(acyl carrier protein):phosphate acyltransferase (C12:0) (ACPPAT120)
   Dodecanoyl-ACP (n-C12:0ACP) + H+ + Phosphate → Acyl carrier protein + Dodecanoly-phosphate (n-C12:0)  (cytosol)
   Genes: acpP [SF1098] and plsX [SF1094]

2. Acyl-phosphate:glycerol-3-phosphate acyltransferase (C12:0) (APG3PAT120)
   Dodecanoly-phosphate (n-C12:0) + Glycerol 3-phosphate → 1-dodecanoyl-sn-glycerol 3-phosphate + H+ + Phosphate  (cytosol)
   Genes: ygiH [SF3100]

3. 1-tetradecanoyl-sn-glycerol 3-phosphate O-acyltransferase (n-C12:0) (AGPAT120), EC 2.3.1.51
   1-dodecanoyl-sn-glycerol 3-phosphate + Dodecanoyl-ACP (n-C12:0ACP) → Acyl carrier protein + 1,2-didodecanoyl-sn-glycerol 3-phosphate  (cytosol)
   Genes: plsC [SF3062]

4. CDP-diacylglycerol synthetase (n-C12:0) (DASYN120), EC 2.7.7.41
   CTP + H+ + 1,2-didodecanoyl-sn-glycerol 3-phosphate → CDP-1,2-didodecanoylglycerol + Diphosphate  (cytosol)
   Genes: cdsA [SF0165]

5. CDP-Diacylglycerol pyrophostatase (n-C12:0) (CDAPPA120), EC 3.6.1.26
   CDP-1,2-didodecanoylglycerol + H2O → CMP + 2 H+ + 1,2-didodecanoyl-sn-glycerol 3-phosphate  (cytosol)
   Genes: cdh [SF3996]

6. Phosphatidate phosphatase (n-C12:0) (PAPA120)
   H2O + 1,2-didodecanoyl-sn-glycerol 3-phosphate → 1,2-Diacyl-sn-glycerol (didodecanoyl, n-C12:0) + Phosphate  (cytosol)
   Genes: pgpB [SF1282]

7. Diacylglycerol kinase (n-C12:0) (DAGK120)
   1,2-Diacyl-sn-glycerol (didodecanoyl, n-C12:0) + ATP → ADP + H+ + 1,2-didodecanoyl-sn-glycerol 3-phosphate  (cytosol)
   Genes: dgkA [SF4163]

8. Phosphatidylglycerol synthase (n-C12:0) (PGSA120), EC 2.7.8.5
   CDP-1,2-didodecanoylglycerol + Glycerol 3-phosphate → CMP + H+ + Phosphatidylglycerophosphate (didodecanoyl, n-C12:0)  (cytosol)
   Genes: pgsA [SF1955]

9. Phosphatidylglycerol phosphate phosphatase (n-C14:0) (PGPP120), EC 3.1.3.27
   H2O + Phosphatidylglycerophosphate (didodecanoyl, n-C12:0) → Phosphatidylglycerol (didodecanoyl, n-C12:0) + Phosphate  (cytosol)
   Genes: pgpB [SF1282] or pgpA [SF0355]

10. Lysophospholipase L2 (acyltransferase, 2-acyl-glycerophosphoethanolamine, n-C12:0) (LPLIPAL2ATE120)
   2-Acyl-sn-glycero-3-phosphoethanolamine (n-C12:0) + Phosphatidylglycerol (didodecanoyl, n-C12:0) → Acyl phosphatidylglycerol (n-C12:0) + Sn-Glycero-3-phosphoethanolamine  (cytosol)
   Genes: pldB [SF3903]

11. Glycerophosphodiester phosphodiesterase (Glycerophosphoethanolamine) (GPDDA2), EC 3.1.4.46, 3.1.4.2
   Sn-Glycero-3-phosphoethanolamine + H2O → Ethanolamine + Glycerol 3-phosphate + H+  (cytosol)
   Genes: ugpQ [SF3466]

12. Acyl-phosphate:glycerol-3-phosphate acyltransferase (C14:0) (APG3PAT140)
   Glycerol 3-phosphate + Tetradecanoyl-phosphate (n-C14:0) → 1-tetradecanoyl-sn-glycerol 3-phosphate + H+ + Phosphate  (cytosol)
   Genes: ygiH [SF3100]

13. 1-tetradecanoyl-sn-glycerol 3-phosphate O-acyltransferase (n-C14:0) (AGPAT140), EC 2.3.1.51
   1-tetradecanoyl-sn-glycerol 3-phosphate + Myristoyl-ACP (n-C14:0ACP) → Acyl carrier protein + 1,2-ditetradecanoyl-sn-glycerol 3-phosphate  (cytosol)
   Genes: plsC [SF3062]

14. CDP-diacylglycerol synthetase (n-C14:0) (DASYN140), EC 2.7.7.41
   CTP + H+ + 1,2-ditetradecanoyl-sn-glycerol 3-phosphate → CDP-1,2-ditetradecanoylglycerol + Diphosphate  (cytosol)
   Genes: cdsA [SF0165]

15. CDP-Diacylglycerol pyrophostatase (n-C14:0) (CDAPPA140), EC 3.6.1.26
   CDP-1,2-ditetradecanoylglycerol + H2O → CMP + 2 H+ + 1,2-ditetradecanoyl-sn-glycerol 3-phosphate  (cytosol)
   Genes: cdh [SF3996]

16. Phosphatidate phosphatase (n-C14:0) (PAPA140)
   H2O + 1,2-ditetradecanoyl-sn-glycerol 3-phosphate → 1,2-Diacyl-sn-glycerol (ditetradecanoyl, n-C14:0) + Phosphate  (cytosol)
   Genes: pgpB [SF1282]

17. Diacylglycerol kinase (n-C14:0) (DAGK140)
   1,2-Diacyl-sn-glycerol (ditetradecanoyl, n-C14:0) + ATP → ADP + H+ + 1,2-ditetradecanoyl-sn-glycerol 3-phosphate  (cytosol)
   Genes: dgkA [SF4163]

18. Phosphatidylglycerol synthase (n-C14:0) (PGSA140)
   CDP-1,2-ditetradecanoylglycerol + Glycerol 3-phosphate → CMP + H+ + Phosphatidylglycerophosphate (ditetradecanoyl, n-C14:0)  (cytosol)
   Genes: pgsA [SF1955]

19. Phosphatidylglycerol phosphate phosphatase (n-C14:0) (PGPP140)
   H2O + Phosphatidylglycerophosphate (ditetradecanoyl, n-C14:0) → Phosphatidylglycerol (ditetradecanoyl, n-C14:0) + Phosphate  (cytosol)
   Genes: pgpB [SF1282] or pgpA [SF0355]

20. Lysophospholipase L2 (acyltransferase, 2-acyl-glycerophosphoethanolamine, n-C14:0) (LPLIPAL2ATE140)
   2-Acyl-sn-glycero-3-phosphoethanolamine (n-C14:0) + Phosphatidylglycerol (ditetradecanoyl, n-C14:0) → Acyl phosphatidylglycerol (n-C14:0) + Sn-Glycero-3-phosphoethanolamine  (cytosol)
   Genes: pldB [SF3903]

21. Lysophospholipase L2 (acyltransferase, 2-acyl-glycerophosphoglycerol, n-C14:0) (LPLIPAL2ATG140)
   2-Acyl-sn-glycero-3-phosphoglycerol (n-C14:0) + Phosphatidylglycerol (ditetradecanoyl, n-C14:0) → Acyl phosphatidylglycerol (n-C14:0) + Glycerophosphoglycerol  (cytosol)
   Genes: pldB [SF3903]

22. Glycerophosphodiester phosphodiesterase (Glycerophosphoglycerol) (GPDDA4), EC 3.1.4.46
   Glycerophosphoglycerol + H2O → Glycerol 3-phosphate + Glycerol + H+  (cytosol)
   Genes: ugpQ [SF3466]

23. Acyl-phosphate:glycerol-3-phosphate acyltransferase (C14:1) (APG3PAT141)
   Glycerol 3-phosphate + Tetradecanoyl-phosphate (n-C14:1) → 1-tetradec-7-enoyl-sn-glycerol 3-phosphate + H+ + Phosphate  (cytosol)
   Genes: ygiH [SF3100]

24. 1-tetradec-7-enoyl-sn-glycerol 3-phosphate O-acyltransferase (n-C14:1) (AGPAT141), EC 2.3.1.51
   1-tetradec-7-enoyl-sn-glycerol 3-phosphate + Cis-tetradec-7-enoyl-[acyl-carrier protein] (n-C14:1) → Acyl carrier protein + 1,2-ditetradec-7-enoyl-sn-glycerol 3-phosphate  (cytosol)
   Genes: plsC [SF3062]

25. CDP-diacylglycerol synthetase (n-C14:1) (DASYN141), EC 2.7.7.41
   CTP + H+ + 1,2-ditetradec-7-enoyl-sn-glycerol 3-phosphate → CDP-1,2-ditetradec-7-enoylglycerol + Diphosphate  (cytosol)
   Genes: cdsA [SF0165]

26. CDP-Diacylglycerol pyrophostatase (n-C14:1) (CDAPPA141), EC 3.6.1.26
   CDP-1,2-ditetradec-7-enoylglycerol + H2O → CMP + 2 H+ + 1,2-ditetradec-7-enoyl-sn-glycerol 3-phosphate  (cytosol)
   Genes: cdh [SF3996]

27. Phosphatidate phosphatase (n-C14:1) (PAPA141)
   H2O + 1,2-ditetradec-7-enoyl-sn-glycerol 3-phosphate → 1,2-Diacyl-sn-glycerol (ditetradec-7-enoyl, n-C14:1) + Phosphate  (cytosol)
   Genes: pgpB [SF1282]

28. Diacylglycerol kinase (n-C14:1) (DAGK141)
   1,2-Diacyl-sn-glycerol (ditetradec-7-enoyl, n-C14:1) + ATP → ADP + H+ + 1,2-ditetradec-7-enoyl-sn-glycerol 3-phosphate  (cytosol)
   Genes: dgkA [SF4163]

29. Phosphatidylglycerol synthase (n-C14:1) (PGSA141)
   CDP-1,2-ditetradec-7-enoylglycerol + Glycerol 3-phosphate → CMP + H+ + Phosphatidylglycerophosphate (ditetradec-7-enoyl, n-C14:1)  (cytosol)
   Genes: pgsA [SF1955]

30. Phosphatidylglycerol phosphate phosphatase (n-C14:1) (PGPP141)
   H2O + Phosphatidylglycerophosphate (ditetradec-7-enoyl, n-C14:1) → Phosphatidylglycerol (ditetradec-7-enoyl, n-C14:1) + Phosphate  (cytosol)
   Genes: pgpB [SF1282] or pgpA [SF0355]

31. Lysophospholipase L2 (acyltransferase, 2-acyl-glycerophosphoethanolamine, n-C14:1) (LPLIPAL2ATE141)
   2-Acyl-sn-glycero-3-phosphoethanolamine (n-C14:1) + Phosphatidylglycerol (ditetradec-7-enoyl, n-C14:1) → Acyl phosphatidylglycerol (n-C14:1) + Sn-Glycero-3-phosphoethanolamine  (cytosol)
   Genes: pldB [SF3903]

32. Lysophospholipase L2 (acyltransferase, 2-acyl-glycerophosphoglycerol, n-C14:1) (LPLIPAL2ATG141)
   2-Acyl-sn-glycero-3-phosphoglycerol (n-C14:1) + Phosphatidylglycerol (ditetradec-7-enoyl, n-C14:1) → Acyl phosphatidylglycerol (n-C14:1) + Glycerophosphoglycerol  (cytosol)
   Genes: pldB [SF3903]

33. Phosphatidylserine syntase (n-C14:1) (PSSA141)
   CDP-1,2-ditetradec-7-enoylglycerol + L-Serine → CMP + H+ + Phosphatidylserine (ditetradec-7-enoyl, n-C14:1)  (cytosol)
   Genes: pssA [SF2647]

34. Phosphatidylserine decarboxylase (n-C14:1) (PSD141)
   H+ + Phosphatidylserine (ditetradec-7-enoyl, n-C14:1) → CO2 + Phosphatidylethanolamine (ditetradec-7-enoyl, n-C14:1)  (cytosol)
   Genes: psd [SF4318]

35. Acyl-phosphate:glycerol-3-phosphate acyltransferase (C16:0) (APG3PAT160)
   Glycerol 3-phosphate + Hexadecanoyl-phosphate (n-C16:0) → 1-hexadecanoyl-sn-glycerol 3-phosphate + H+ + Phosphate  (cytosol)
   Genes: ygiH [SF3100]

36. 1-hexadecanoyl-sn-glycerol 3-phosphate O-acyltransferase (n-C16:0) (AGPAT160), EC 2.3.1.51
   1-hexadecanoyl-sn-glycerol 3-phosphate + Palmitoyl-ACP (n-C16:0ACP) → Acyl carrier protein + 1,2-dihexadecanoyl-sn-glycerol 3-phosphate  (cytosol)
   Genes: plsC [SF3062]

37. CDP-diacylglycerol synthetase (n-C16:0) (DASYN160), EC 2.7.7.41
   CTP + H+ + 1,2-dihexadecanoyl-sn-glycerol 3-phosphate → CDP-1,2-dihexadecanoylglycerol + Diphosphate  (cytosol)
   Genes: cdsA [SF0165]

38. CDP-Diacylglycerol pyrophostatase (n-C16:0) (CDAPPA160), EC 3.6.1.26
   CDP-1,2-dihexadecanoylglycerol + H2O → CMP + 2 H+ + 1,2-dihexadecanoyl-sn-glycerol 3-phosphate  (cytosol)
   Genes: cdh [SF3996]

39. Phosphatidate phosphatase (n-C16:0) (PAPA160), EC 3.1.3.4
   H2O + 1,2-dihexadecanoyl-sn-glycerol 3-phosphate → 1,2-Diacyl-sn-glycerol (dihexadecanoyl, n-C16:0) + Phosphate  (cytosol)
   Genes: pgpB [SF1282]

40. Diacylglycerol kinase (n-C16:0) (DAGK160), EC 2.7.1.107
   1,2-Diacyl-sn-glycerol (dihexadecanoyl, n-C16:0) + ATP → ADP + H+ + 1,2-dihexadecanoyl-sn-glycerol 3-phosphate  (cytosol)
   Genes: dgkA [SF4163]

41. Phosphatidylglycerol synthase (n-C16:0) (PGSA160), EC 2.7.8.5
   CDP-1,2-dihexadecanoylglycerol + Glycerol 3-phosphate → CMP + H+ + Phosphatidylglycerophosphate (dihexadecanoyl, n-C16:0)  (cytosol)
   Genes: pgsA [SF1955]

42. Phosphatidylglycerol phosphate phosphatase (n-C16:0) (PGPP160), EC 3.1.3.27
   H2O + Phosphatidylglycerophosphate (dihexadecanoyl, n-C16:0) → Phosphatidylglycerol (dihexadecanoyl, n-C16:0) + Phosphate  (cytosol)
   Genes: pgpA [SF0355] or pgpB [SF1282]

43. Lysophospholipase L2 (acyltransferase, 2-acyl-glycerophosphoethanolamine, n-C16:0) (LPLIPAL2ATE160)
   2-Acyl-sn-glycero-3-phosphoethanolamine (n-C16:0) + Phosphatidylglycerol (dihexadecanoyl, n-C16:0) → Acyl phosphatidylglycerol (n-C16:0) + Sn-Glycero-3-phosphoethanolamine  (cytosol)
   Genes: pldB [SF3903]

44. Lysophospholipase L2 (acyltransferase, 2-acyl-glycerophosphoglycerol, n-C16:0) (LPLIPAL2ATG160)
   2-Acyl-sn-glycero-3-phosphoglycerol (n-C16:0) + Phosphatidylglycerol (dihexadecanoyl, n-C16:0) → Acyl phosphatidylglycerol (n-C16:0) + Glycerophosphoglycerol  (cytosol)
   Genes: pldB [SF3903]

45. Phosphatidylserine syntase (n-C16:0) (PSSA160), EC 2.7.8.8
   CDP-1,2-dihexadecanoylglycerol + L-Serine → CMP + H+ + Phosphatidylserine (dihexadecanoyl, n-C16:0)  (cytosol)
   Genes: pssA [SF2647]

46. Phosphatidylserine decarboxylase (n-C16:0) (PSD160), EC 4.1.1.65
   H+ + Phosphatidylserine (dihexadecanoyl, n-C16:0) → CO2 + Phosphatidylethanolamine (dihexadecanoyl, n-C16:0)  (cytosol)
   Genes: psd [SF4318]

47. Acyl-phosphate:glycerol-3-phosphate acyltransferase (C16:1) (APG3PAT161)
   Glycerol 3-phosphate + Hexadecanoyl-phosphate (n-C16:1) → 1-hexadec-9-enoyl-sn-glycerol 3-phosphate + H+ + Phosphate  (cytosol)
   Genes: ygiH [SF3100]

48. 1-hexadec-7-enoyl-sn-glycerol 3-phosphate O-acyltransferase (n-C16:1) (AGPAT161), EC 2.3.1.51
   1-hexadec-9-enoyl-sn-glycerol 3-phosphate + Cis-hexadec-9-enoyl-[acyl-carrier protein] (n-C16:1) → Acyl carrier protein + 1,2-dihexadec-9-enoyl-sn-glycerol 3-phosphate  (cytosol)
   Genes: plsC [SF3062]

49. CDP-diacylglycerol synthetase (n-C16:1) (DASYN161), EC 2.7.7.41
   CTP + H+ + 1,2-dihexadec-9-enoyl-sn-glycerol 3-phosphate → CDP-1,2-dihexadec-9-enoylglycerol + Diphosphate  (cytosol)
   Genes: cdsA [SF0165]

50. CDP-Diacylglycerol pyrophostatase (n-C16:1) (CDAPPA161), EC 3.6.1.26
   CDP-1,2-dihexadec-9-enoylglycerol + H2O → CMP + 2 H+ + 1,2-dihexadec-9-enoyl-sn-glycerol 3-phosphate  (cytosol)
   Genes: cdh [SF3996]

51. Phosphatidate phosphatase (n-C16:1) (PAPA161)
   H2O + 1,2-dihexadec-9-enoyl-sn-glycerol 3-phosphate → 1,2-Diacyl-sn-glycerol (dihexadec-9-enoyl, n-C16:1) + Phosphate  (cytosol)
   Genes: pgpB [SF1282]

52. Diacylglycerol kinase (n-C16:1) (DAGK161)
   1,2-Diacyl-sn-glycerol (dihexadec-9-enoyl, n-C16:1) + ATP → ADP + H+ + 1,2-dihexadec-9-enoyl-sn-glycerol 3-phosphate  (cytosol)
   Genes: dgkA [SF4163]

53. Phosphatidylglycerol synthase (n-C16:1) (PGSA161), EC 2.7.8.5
   CDP-1,2-dihexadec-9-enoylglycerol + Glycerol 3-phosphate → CMP + H+ + Phosphatidylglycerophosphate (dihexadec-9-enoyl, n-C16:1)  (cytosol)
   Genes: pgsA [SF1955]

54. Phosphatidylglycerol phosphate phosphatase (n-C16:1) (PGPP161), EC 3.1.3.27
   H2O + Phosphatidylglycerophosphate (dihexadec-9-enoyl, n-C16:1) → Phosphatidylglycerol (dihexadec-9-enoyl, n-C16:1) + Phosphate  (cytosol)
   Genes: pgpB [SF1282] or pgpA [SF0355]

55. Cyclopropane fatty acid synthase (Phosphatidylglycerol, n-C16:0) (CFAS160G), EC 2.1.1.79
   2 S-Adenosyl-L-methionine + Phosphatidylglycerol (dihexadec-9-enoyl, n-C16:1) → 2 S-Adenosyl-L-homocysteine + Cyclopropane phosphatidylglycerol (dihexadec-9,10-cyclo-anoyl, n-C16:0 cyclo) + 2 H+  (cytosol)
   Genes: cfa [SF1689]

56. Lysophospholipase L2 (acyltransferase, 2-acyl-glycerophosphoethanolamine, n-C16:1) (LPLIPAL2ATE161)
   2-Acyl-sn-glycero-3-phosphoethanolamine (n-C16:1) + Phosphatidylglycerol (dihexadec-9-enoyl, n-C16:1) → Acyl phosphatidylglycerol (n-C16:1) + Sn-Glycero-3-phosphoethanolamine  (cytosol)
   Genes: pldB [SF3903]

57. Lysophospholipase L2 (acyltransferase, 2-acyl-glycerophosphoglycerol, n-C16:1) (LPLIPAL2ATG161)
   2-Acyl-sn-glycero-3-phosphoglycerol (n-C16:1) + Phosphatidylglycerol (dihexadec-9-enoyl, n-C16:1) → Acyl phosphatidylglycerol (n-C16:1) + Glycerophosphoglycerol  (cytosol)
   Genes: pldB [SF3903]

58. Phosphatidylserine syntase (n-C16:1) (PSSA161), EC 2.7.8.8
   CDP-1,2-dihexadec-9-enoylglycerol + L-Serine → CMP + H+ + Phosphatidylserine (dihexadec-9-enoyl, n-C16:1)  (cytosol)
   Genes: pssA [SF2647]

59. Phosphatidylserine decarboxylase (n-C16:1) (PSD161), EC 4.1.1.65
   H+ + Phosphatidylserine (dihexadec-9-enoyl, n-C16:1) → CO2 + Phosphatidylethanolamine (dihexadec-9enoyl, n-C16:1)  (cytosol)
   Genes: psd [SF4318]

60. Cyclopropane fatty acid synthase (Phosphatidylethanolamine, n-C16:0) (CFAS160E), EC 2.1.1.79
   2 S-Adenosyl-L-methionine + Phosphatidylethanolamine (dihexadec-9enoyl, n-C16:1) → 2 S-Adenosyl-L-homocysteine + Cyclopropane phosphatidylethanolamine (dihexadec-9,10-cyclo-anoyl, n-C16:0 cyclo) + 2 H+  (cytosol)
   Genes: cfa [SF1689]

61. Acyl-phosphate:glycerol-3-phosphate acyltransferase (C18:0) (APG3PAT180)
   Glycerol 3-phosphate + Octadecanoyl-phosphate (n-C18:0) → 1-octadecanoyl-sn-glycerol 3-phosphate + H+ + Phosphate  (cytosol)
   Genes: ygiH [SF3100]

62. 1-octadecanoyl-sn-glycerol 3-phosphate O-acyltransferase (n-C18:0) (AGPAT180), EC 2.3.1.51
   1-octadecanoyl-sn-glycerol 3-phosphate + Octadecanoyl-ACP (n-C18:0ACP) → Acyl carrier protein + 1,2-dioctadecanoyl-sn-glycerol 3-phosphate  (cytosol)
   Genes: plsC [SF3062]

63. CDP-diacylglycerol synthetase (n-C18:0) (DASYN180), EC 2.7.7.41
   CTP + H+ + 1,2-dioctadecanoyl-sn-glycerol 3-phosphate → CDP-1,2-dioctadecanoylglycerol + Diphosphate  (cytosol)
   Genes: cdsA [SF0165]

64. CDP-Diacylglycerol pyrophostatase (n-C18:0) (CDAPPA180), EC 3.6.1.26
   CDP-1,2-dioctadecanoylglycerol + H2O → CMP + 2 H+ + 1,2-dioctadecanoyl-sn-glycerol 3-phosphate  (cytosol)
   Genes: cdh [SF3996]

65. Phosphatidate phosphatase (n-C18:0) (PAPA180)
   H2O + 1,2-dioctadecanoyl-sn-glycerol 3-phosphate → 1,2-Diacyl-sn-glycerol (dioctadecanoyl, n-C18:0) + Phosphate  (cytosol)
   Genes: pgpB [SF1282]

66. Diacylglycerol kinase (n-C18:0) (DAGK180)
   1,2-Diacyl-sn-glycerol (dioctadecanoyl, n-C18:0) + ATP → ADP + H+ + 1,2-dioctadecanoyl-sn-glycerol 3-phosphate  (cytosol)
   Genes: dgkA [SF4163]

67. Phosphatidylglycerol synthase (n-C18:0) (PGSA180), EC 2.7.8.5
   CDP-1,2-dioctadecanoylglycerol + Glycerol 3-phosphate → CMP + H+ + Phosphatidylglycerophosphate (dioctadecanoyl, n-C18:0)  (cytosol)
   Genes: pgsA [SF1955]

68. Phosphatidylglycerol phosphate phosphatase (n-C18:0) (PGPP180), EC 3.1.3.27
   H2O + Phosphatidylglycerophosphate (dioctadecanoyl, n-C18:0) → Phosphatidylglycerol (dioctadecanoyl, n-C18:0) + Phosphate  (cytosol)
   Genes: pgpA [SF0355] or pgpB [SF1282]

69. Lysophospholipase L2 (acyltransferase, 2-acyl-glycerophosphoethanolamine, n-C18:0) (LPLIPAL2ATE180)
   2-Acyl-sn-glycero-3-phosphoethanolamine (n-C18:0) + Phosphatidylglycerol (dioctadecanoyl, n-C18:0) → Acyl phosphatidylglycerol (n-C18:0) + Sn-Glycero-3-phosphoethanolamine  (cytosol)
   Genes: pldB [SF3903]

70. Lysophospholipase L2 (acyltransferase, 2-acyl-glycerophosphoglycerol, n-C18:0) (LPLIPAL2ATG180)
   2-Acyl-sn-glycero-3-phosphoglycerol (n-C18:0) + Phosphatidylglycerol (dioctadecanoyl, n-C18:0) → Acyl phosphatidylglycerol (n-C18:0) + Glycerophosphoglycerol  (cytosol)
   Genes: pldB [SF3903]

71. Phosphatidylserine syntase (n-C18:0) (PSSA180), EC 2.7.8.8
   CDP-1,2-dioctadecanoylglycerol + L-Serine → CMP + H+ + Phosphatidylserine (dioctadecanoyl, n-C18:0)  (cytosol)
   Genes: pssA [SF2647]

72. Phosphatidylserine decarboxylase (n-C18:0) (PSD180), EC 4.1.1.65
   H+ + Phosphatidylserine (dioctadecanoyl, n-C18:0) → CO2 + Phosphatidylethanolamine (dioctadecanoyl, n-C18:0)  (cytosol)
   Genes: psd [SF4318]

73. Acyl-phosphate:glycerol-3-phosphate acyltransferase (C18:1) (APG3PAT181)
   Glycerol 3-phosphate + Octadecanoyl-phosphate (n-C18:1) → 1-octadec-11-enoyl-sn-glycerol 3-phosphate + H+ + Phosphate  (cytosol)
   Genes: ygiH [SF3100]

74. 1-octadec-7-enoyl-sn-glycerol 3-phosphate O-acyltransferase (n-C18:1) (AGPAT181), EC 2.3.1.51
   1-octadec-11-enoyl-sn-glycerol 3-phosphate + Cis-octadec-11-enoyl-[acyl-carrier protein] (n-C18:1) → Acyl carrier protein + 1,2-dioctadec-11-enoyl-sn-glycerol 3-phosphate  (cytosol)
   Genes: plsC [SF3062]

75. CDP-diacylglycerol synthetase (n-C18:1) (DASYN181), EC 2.7.7.41
   CTP + H+ + 1,2-dioctadec-11-enoyl-sn-glycerol 3-phosphate → CDP-1,2-dioctadec-11-enoylglycerol + Diphosphate  (cytosol)
   Genes: cdsA [SF0165]

76. CDP-Diacylglycerol pyrophostatase (n-C18:1) (CDAPPA181), EC 3.6.1.26
   CDP-1,2-dioctadec-11-enoylglycerol + H2O → CMP + 2 H+ + 1,2-dioctadec-11-enoyl-sn-glycerol 3-phosphate  (cytosol)
   Genes: cdh [SF3996]

77. Phosphatidate phosphatase (n-C18:1) (PAPA181)
   H2O + 1,2-dioctadec-11-enoyl-sn-glycerol 3-phosphate → 1,2-Diacyl-sn-glycerol (dioctadec-11-enoyl, n-C18:1) + Phosphate  (cytosol)
   Genes: pgpB [SF1282]

78. Diacylglycerol kinase (n-C18:1) (DAGK181)
   1,2-Diacyl-sn-glycerol (dioctadec-11-enoyl, n-C18:1) + ATP → ADP + H+ + 1,2-dioctadec-11-enoyl-sn-glycerol 3-phosphate  (cytosol)
   Genes: dgkA [SF4163]

79. Phosphatidylglycerol synthase (n-C18:1) (PGSA181), EC 2.7.8.5
   CDP-1,2-dioctadec-11-enoylglycerol + Glycerol 3-phosphate → CMP + H+ + Phosphatidylglycerophosphate (dioctadec-11-enoyl, n-C18:1)  (cytosol)
   Genes: pgsA [SF1955]

80. Phosphatidylglycerol phosphate phosphatase (n-C18:1) (PGPP181), EC 3.1.3.27
   H2O + Phosphatidylglycerophosphate (dioctadec-11-enoyl, n-C18:1) → Phosphatidylglycerol (dioctadec-11-enoyl, n-C18:1) + Phosphate  (cytosol)
   Genes: pgpB [SF1282] or pgpA [SF0355]

81. Cyclopropane fatty acid synthase (Phosphatidylglycerol, n-C18:0) (CFAS180G), EC 2.1.1.79
   2 S-Adenosyl-L-methionine + Phosphatidylglycerol (dioctadec-11-enoyl, n-C18:1) → 2 S-Adenosyl-L-homocysteine + Cyclopropane phosphatidylglycerol (dioctadec-11,12-cyclo-anoyl, n-C18:0 cyclo) + 2 H+  (cytosol)
   Genes: cfa [SF1689]

82. Lysophospholipase L2 (acyltransferase, 2-acyl-glycerophosphoethanolamine, n-C18:1) (LPLIPAL2ATE181)
   2-Acyl-sn-glycero-3-phosphoethanolamine (n-C18:1) + Phosphatidylglycerol (dioctadec-11-enoyl, n-C18:1) → Acyl phosphatidylglycerol (n-C18:1) + Sn-Glycero-3-phosphoethanolamine  (cytosol)
   Genes: pldB [SF3903]

83. Lysophospholipase L2 (acyltransferase, 2-acyl-glycerophosphoglycerol, n-C18:1) (LPLIPAL2ATG181)
   2-Acyl-sn-glycero-3-phosphoglycerol (n-C18:1) + Phosphatidylglycerol (dioctadec-11-enoyl, n-C18:1) → Acyl phosphatidylglycerol (n-C18:1) + Glycerophosphoglycerol  (cytosol)
   Genes: pldB [SF3903]

84. Phosphatidylserine syntase (n-C18:1) (PSSA181), EC 2.7.8.8
   CDP-1,2-dioctadec-11-enoylglycerol + L-Serine → CMP + H+ + Phosphatidylserine (dioctadec-11-enoyl, n-C18:1)  (cytosol)
   Genes: pssA [SF2647]

85. Phosphatidylserine decarboxylase (n-C18:1) (PSD181), EC 4.1.1.65
   H+ + Phosphatidylserine (dioctadec-11-enoyl, n-C18:1) → CO2 + Phosphatidylethanolamine (dioctadec-11-enoyl, n-C18:1)  (cytosol)
   Genes: psd [SF4318]

86. Cyclopropane fatty acid synthase (Phosphatidylethanolamine, n-C18:0) (CFAS180E), EC 2.1.1.79
   2 S-Adenosyl-L-methionine + Phosphatidylethanolamine (dioctadec-11-enoyl, n-C18:1) → 2 S-Adenosyl-L-homocysteine + Cyclopropane phosphatidylethanolamine (dioctadec-11,12-cyclo-anoyl, n-C18:0 cyclo) + 2 H+  (cytosol)
   Genes: cfa [SF1689]

87. Glycerol-3-phosphate acyltransferase (C12:0) (G3PAT120), EC 2.3.1.15
   Dodecanoyl-ACP (n-C12:0ACP) + Glycerol 3-phosphate → 1-dodecanoyl-sn-glycerol 3-phosphate + Acyl carrier protein  (cytosol)
   Genes: acpP [SF1098] and plsB [SF4164]

88. Glycerol-3-phosphate acyltransferase (C14:0) (G3PAT140), EC 2.3.1.15
   Glycerol 3-phosphate + Myristoyl-ACP (n-C14:0ACP) → 1-tetradecanoyl-sn-glycerol 3-phosphate + Acyl carrier protein  (cytosol)
   Genes: acpP [SF1098] and plsB [SF4164]

89. Glycerol-3-phosphate acyltransferase (C14:1) (G3PAT141), EC 2.3.1.15
   Glycerol 3-phosphate + Cis-tetradec-7-enoyl-[acyl-carrier protein] (n-C14:1) → 1-tetradec-7-enoyl-sn-glycerol 3-phosphate + Acyl carrier protein  (cytosol)
   Genes: acpP [SF1098] and plsB [SF4164]

90. Glycerol-3-phosphate acyltransferase (C16:0) (G3PAT160), EC 2.3.1.15
   Glycerol 3-phosphate + Palmitoyl-ACP (n-C16:0ACP) → 1-hexadecanoyl-sn-glycerol 3-phosphate + Acyl carrier protein  (cytosol)
   Genes: acpP [SF1098] and plsB [SF4164]

91. Glycerol-3-phosphate acyltransferase (C16:1) (G3PAT161), EC 2.3.1.15
   Glycerol 3-phosphate + Cis-hexadec-9-enoyl-[acyl-carrier protein] (n-C16:1) → 1-hexadec-9-enoyl-sn-glycerol 3-phosphate + Acyl carrier protein  (cytosol)
   Genes: acpP [SF1098] and plsB [SF4164]

92. Glycerol-3-phosphate acyltransferase (C18:0) (G3PAT180), EC 2.3.1.15
   Glycerol 3-phosphate + Octadecanoyl-ACP (n-C18:0ACP) → 1-octadecanoyl-sn-glycerol 3-phosphate + Acyl carrier protein  (cytosol)
   Genes: acpP [SF1098] and plsB [SF4164]

93. Glycerol-3-phosphate acyltransferase (C18:1) (G3PAT181), EC 2.3.1.15
   Glycerol 3-phosphate + Cis-octadec-11-enoyl-[acyl-carrier protein] (n-C18:1) → 1-octadec-11-enoyl-sn-glycerol 3-phosphate + Acyl carrier protein  (cytosol)
   Genes: acpP [SF1098] and plsB [SF4164]

94. Phosphatidylserine syntase (n-C14:0) (PSSA140)
   CDP-1,2-ditetradecanoylglycerol + L-Serine → CMP + H+ + Phosphatidylserine (ditetradecanoyl, n-C14:0)  (cytosol)
   Genes: pssA [SF2647]

95. Phosphatidylserine decarboxylase (n-C14:0) (PSD140)
   H+ + Phosphatidylserine (ditetradecanoyl, n-C14:0) → CO2 + Phosphatidylethanolamine (ditetradecanoyl, n-C14:0)  (cytosol)
   Genes: psd [SF4318]

96. Lysophospholipase L2 (acyltransferase, 2-acyl-glycerophosphoglycerol, n-C12:0) (LPLIPAL2ATG120)
   2-Acyl-sn-glycero-3-phosphoglycerol (n-C12:0) + Phosphatidylglycerol (didodecanoyl, n-C12:0) → Acyl phosphatidylglycerol (n-C12:0) + Glycerophosphoglycerol  (cytosol)
   Genes: pldB [SF3903]

97. Phosphatidylserine syntase (n-C12:0) (PSSA120), EC 2.7.8.8
   CDP-1,2-didodecanoylglycerol + L-Serine → CMP + H+ + Phosphatidylserine (didodecanoyl, n-C12:0)  (cytosol)
   Genes: pssA [SF2647]

98. Phosphatidylserine decarboxylase (n-C12:0) (PSD120), EC 4.1.1.65
   H+ + Phosphatidylserine (didodecanoyl, n-C12:0) → CO2 + Phosphatidylethanolamine (didodecanoyl, n-C12:0)  (cytosol)
   Genes: psd [SF4318]

99. Acylphosphatase (C12:0) (APH120)
   Dodecanoly-phosphate (n-C12:0) + H2O → Dodecanoate (n-C12:0) + 2 H+ + Phosphate  (cytosol)
   Genes: SF0969

100. 2-acyl-glycerophospho-ethanolamine acyltransferase (n-C12:0) (2AGPEAT120)
   2-Acyl-sn-glycero-3-phosphoethanolamine (n-C12:0) + ATP + Dodecanoate (n-C12:0) → AMP + Phosphatidylethanolamine (didodecanoyl, n-C12:0) + Diphosphate  (cytosol)
   Genes: aas [SF2846]

101. 2-acyl-glycerophospho-glycerol acyltransferase (n-C12:0) (2AGPGAT120)
   2-Acyl-sn-glycero-3-phosphoglycerol (n-C12:0) + ATP + Dodecanoate (n-C12:0) → AMP + Phosphatidylglycerol (didodecanoyl, n-C12:0) + Diphosphate  (cytosol)
   Genes: aas [SF2846]

102. Acyl-(acyl carrier protein):phosphate acyltransferase (C14:0) (ACPPAT140)
   H+ + Myristoyl-ACP (n-C14:0ACP) + Phosphate → Acyl carrier protein + Tetradecanoyl-phosphate (n-C14:0)  (cytosol)
   Genes: acpP [SF1098] and plsX [SF1094]

103. Acylphosphatase (C14:0) (APH140)
   H2O + Tetradecanoyl-phosphate (n-C14:0) → 2 H+ + Phosphate + Tetradecanoate (n-C14:0)  (cytosol)
   Genes: SF0969

104. 2-acyl-glycerophospho-ethanolamine acyltransferase (n-C14:0) (2AGPEAT140)
   2-Acyl-sn-glycero-3-phosphoethanolamine (n-C14:0) + ATP + Tetradecanoate (n-C14:0) → AMP + Phosphatidylethanolamine (ditetradecanoyl, n-C14:0) + Diphosphate  (cytosol)
   Genes: aas [SF2846]

105. 2-acyl-glycerophospho-glycerol acyltransferase (n-C14:0) (2AGPGAT140)
   2-Acyl-sn-glycero-3-phosphoglycerol (n-C14:0) + ATP + Tetradecanoate (n-C14:0) → AMP + Phosphatidylglycerol (ditetradecanoyl, n-C14:0) + Diphosphate  (cytosol)
   Genes: aas [SF2846]

106. Acyl-(acyl carrier protein):phosphate acyltransferase (C14:1) (ACPPAT141)
   H+ + Phosphate + Cis-tetradec-7-enoyl-[acyl-carrier protein] (n-C14:1) → Acyl carrier protein + Tetradecanoyl-phosphate (n-C14:1)  (cytosol)
   Genes: acpP [SF1098] and plsX [SF1094]

107. Acylphosphatase (C14:1) (APH141)
   H2O + Tetradecanoyl-phosphate (n-C14:1) → 2 H+ + Phosphate + Tetradecenoate (n-C14:1)  (cytosol)
   Genes: SF0969

108. 2-acyl-glycerophospho-ethanolamine acyltransferase (n-C14:1) (2AGPEAT141)
   2-Acyl-sn-glycero-3-phosphoethanolamine (n-C14:1) + ATP + Tetradecenoate (n-C14:1) → AMP + Phosphatidylethanolamine (ditetradec-7-enoyl, n-C14:1) + Diphosphate  (cytosol)
   Genes: aas [SF2846]

109. 2-acyl-glycerophospho-glycerol acyltransferase (n-C14:1) (2AGPGAT141)
   2-Acyl-sn-glycero-3-phosphoglycerol (n-C14:1) + ATP + Tetradecenoate (n-C14:1) → AMP + Phosphatidylglycerol (ditetradec-7-enoyl, n-C14:1) + Diphosphate  (cytosol)
   Genes: aas [SF2846]

110. Acyl-(acyl carrier protein):phosphate acyltransferase (C16:0) (ACPPAT160)
   H+ + Palmitoyl-ACP (n-C16:0ACP) + Phosphate → Acyl carrier protein + Hexadecanoyl-phosphate (n-C16:0)  (cytosol)
   Genes: acpP [SF1098] and plsX [SF1094]

111. Acylphosphatase (C16:0) (APH160)
   H2O + Hexadecanoyl-phosphate (n-C16:0) → 2 H+ + Hexadecanoate (n-C16:0) + Phosphate  (cytosol)
   Genes: SF0969

112. 2-acyl-glycerophospho-ethanolamine acyltransferase (n-C16:0) (2AGPEAT160), EC 2.3.1.40
   2-Acyl-sn-glycero-3-phosphoethanolamine (n-C16:0) + ATP + Hexadecanoate (n-C16:0) → AMP + Phosphatidylethanolamine (dihexadecanoyl, n-C16:0) + Diphosphate  (cytosol)
   Genes: aas [SF2846]

113. 2-acyl-glycerophospho-glycerol acyltransferase (n-C16:0) (2AGPGAT160)
   2-Acyl-sn-glycero-3-phosphoglycerol (n-C16:0) + ATP + Hexadecanoate (n-C16:0) → AMP + Phosphatidylglycerol (dihexadecanoyl, n-C16:0) + Diphosphate  (cytosol)
   Genes: aas [SF2846]